Compound: Berberine chloride
KEGG compound C12679

Properties:
  Formula: C20H18NO4. Cl
  Exact mass: 371.0924
  Mol weight: 371.81

Cross-references:
  CAS: 633-65-8
  PubChem: 583069
  NIKKAJI: J257.128E
